Selenocysteinyl-tRNA(Sec) biosynthesis in Thermomicrobium roseum (strain ATCC 27502 / DSM 5159 / P-2)

Class: Aminoacyl-tRNA biosynthesis

Sub-pathway: L-seryl-tRNA(Sec) from L-serine and tRNA(Sec)
Step 1 of 1: Serine--tRNA ligase, gene serS (trd_1742), UniProt B9L131, EC 6.1.1.11
  tRNA(Ser) + L-serine + ATP = L-seryl-tRNA(Ser) + AMP + diphosphate + H(+) [RHEA:12292]
  tRNA(Sec) + L-serine + ATP = L-seryl-tRNA(Sec) + AMP + diphosphate + H(+) [RHEA:42580]
  Location: Cytoplasm
  Evidence for the pathway: by sequence model
